ER membrane protein complex subunit 8/9
KEGG ortholog K23569
Symbol: EMC8_9

Functional classification
* KEGG Orthology (KO) > Brite Hierarchies > Protein families: genetic information processing > Membrane trafficking
* Membrane trafficking > Endoplasmic reticulum (ER) - Golgi transport > Others > ER membrane protein complex

Genes in model organisms
* Homo sapiens (human): EMC8, EMC9
* Mus musculus (house mouse): Emc8, Emc9
* Drosophila melanogaster (fruit fly): EMC8-9
* Caenorhabditis elegans (nematode): F25H2.4
* Arabidopsis thaliana (thale cress): emb2731
* Rattus norvegicus (rat): Emc9, Emc8
* Danio rerio (zebrafish): emc9, emc8
* Oryza sativa japonica (Japanese rice): 4335339

Cross-references
* TC: 3.A.27.1

References
* Bachman NJ et al. The 5' region of the COX4 gene contains a novel overlapping gene, NOC4. Mamm Genome 10:506-12 (1999) PMID:10337626
